BytO, Cytochrome P450 (MITE MITE0000421; genpept UID85536.1)

Organism: Pyxidicoccus fallax
Cluster: Myxarylin (MIBiG BGC0002631)
Cofactors: Heme, Fe
BytO installs C–N biaryl linkage in the myxarylin biosynthesis and also demonstrated broad substrate tolerance

Reaction 1: biaryl bond formation. BytO catalyzes C–N biaryl cross-link between histidine and tyrosine of precursor peptide (MNYLH)
  CSCCC(N)C(=O)NC(CC(N)=O)C(=O)NC(Cc1ccc(O)cc1)C(=O)NC(CC(C)C)C(=O)NC(Cc1cnc[nH]1)C(=O)O => CSCCC(N)C(=O)NC(CC(N)=O)C(=O)NC1Cc2ccc(O)c(c2)-n2cncc2CC(C(=O)O)NC(=O)C(CC(C)C)NC1=O (BytO catalyzes C–N biaryl cross-link within the BytA precursor peptide (MNYLH), generating the characteristic bicyclic scaffold of myxarylin) [intermediate]
  reaction SMARTS: [#6:1]-[#16:2]-[#6:3]-[#6:4]-[#6:5](-[#6:7](=[#8:47])-[#7:8]-[#6:9](-[#6:14](=[#8:46])-[#7:15]-[#6:16](-[#6:25](=[#8:45])-[#7:26]-[#6:27](-[#6:32](=[#8:44])-[#7:33]-[#6:34](-[#6:41](=[#8:43])-[#8:42])-[#6:35]-[#6:36]1:[#7:40]:[#6:39]:[#7:38]:[#6:37]:1)-[#6:28]-[#6:29](-[#6:31])-[#6:30])-[#6:17]-[#6:18]1:[#6:24]:[#6:23]:[#6:21](-[#8:22]):[#6:20]:[#6:19]:1)-[#6:10]-[#6:11](=[#8:13])-[#7:12])-[#7:6]>>[#6:1]-[#16:2]-[#6:3]-[#6:4]-[#6:5](-[#6:7](=[#8:47])-[#7:8]-[#6:9](-[#6:14](=[#8:46])-[#7:15]-[#6:16]1-[#6:25](=[#8:45])-[#7:26]-[#6:27](-[#6:32](=[#8:44])-[#7:33]-[#6:34](-[#6:41](=[#8:43])-[#8:42])-[#6:35]-[#6:36]2:[#6:37]:[#7:38]:[#6:39]:[#7:40]:2-[#6:20]2:[#6:19]:[#6:18](:[#6:24]:[#6:23]:[#6:21]:2-[#8:22])-[#6:17]-1)-[#6:28]-[#6:29](-[#6:31])-[#6:30])-[#6:10]-[#6:11](=[#8:13])-[#7:12])-[#7:6]
  evidence: Heterologous expression, In vitro assay; doi:10.3390/molecules26247483, doi:10.1021/jacs.5c17257

References: doi:10.3390/molecules26247483, doi:10.1021/jacs.5c17257